EC 1.14.14.195: littorine mutase

Other names: CYP80F1
Class: Oxidoreductases (EC 1.-.-.-) > Acting on paired donors, with incorporation or reduction of molecular oxygen. The oxygen incorporated need not be derived from O2 (EC 1.14.-.-) > With reduced flavin or flavoprotein as one donor, and incorporation of one atom of oxygen (EC 1.14.14.-)
Reaction catalysed:
- (R)-littorine + reduced [NADPH--hemoprotein reductase] + O2 = hyoscyamine aldehyde + oxidized [NADPH--hemoprotein reductase] + 2 H2O + H(+)
Rhea reactions: (R)-littorine + reduced [NADPH--hemoprotein reductase] + O2 = hyoscyamine aldehyde + oxidized [NADPH--hemoprotein reductase] + 2 H2O + H(+) (RHEA:85415)
Comments:
- Isolated from the plants Hyoscyamus niger (black henbane) and Anisodus acutangulus.
- Involved in the biosynthesis of the alkaloids hyoscyamine (atropine) and scopalamine.
- The reaction involves hydroxylation of littorine, giving a 1,2-diol that undergoes a spontaneous dehydration accompanied by pinacol rearrangement.
Cofactors recorded on its proteins: heme (2)
Pathways recorded on its proteins:
- Alkaloid biosynthesis; tropane alkaloid biosynthesis (2)

Swiss-Prot proteins (2 in 2 organisms):
- Atropa belladonna (Belladonna) (Deadly nightshade): CYP80F1 (A0A024CI64)
- Hyoscyamus niger (Black henbane): CYP80F1 (Q1A1B0)
